A KEGG ortholog group

Pathways:
Neuroactive ligand-receptor interaction (map04080)
Hormone signaling (map04081)

Diseases:
Narcolepsy (H01293)

Functional classification:
KEGG Orthology (KO) > Brite Hierarchies > Protein families: signaling and cellular processes > Cytokines and neuropeptides
Cytokines and neuropeptides > Neuropeptides > GPCR binding

The ortholog described above: hypocretin (orexin) neuropeptide
KEGG ortholog K05246
Symbol: HCRT

Genes in model organisms:
Homo sapiens (human): HCRT
Mus musculus (house mouse): Hcrt
Rattus norvegicus (rat): Hcrt
Danio rerio (zebrafish): hcrt
